Visualization of the PI3K-AKT signaling pathway
Neuroprotective mechanisms of valproic acid and alpha-lipoic acid in ALS: a network pharmacology-based investigation. Dongmei Zhang, et al. Front Pharmacol. 2025;16(NA). PMC12597945, F5

Visualization of the PI3K-AKT signaling pathway. Note: Genes specifically involved in the PI3K/AKT/FoxO axis are highlighted in pink, while those enriched in the PI3K-AKT signaling pathway are marked in green

Candidate Homo sapiens genes, from OCR of the figure and alias matching: MTOR, RHEB, TSC2, PROC, AIR, BCR, CD19, PTEN, BAD, RBL2
Candidate Mus musculus genes, from OCR of the figure and alias matching: Mtor, Rheb, Tsc2, tor, Proc, Bcr, sy, Cd19, Cm, Pten, Bad, Rbl2
